Compound: Gracillin
KEGG compound C08901

Properties:
  Formula: C45H72O17
  Exact mass: 884.4770
  Mol weight: 885.04

Classification:
  Phytochemical compounds > Terpenoids > Steroids > Furostan

Cross-references:
  CAS: 19083-00-2
  PubChem: 11094
  ChEBI: 5528
  KNApSAcK: C00003579
  J-GLOBAL: J15.519E
